Target: NEK6
Organism: Homo sapiens
Identifier: Q9HC98
Protein name: Serine/threonine-protein kinase Nek6

Regulation collected from pathway and interaction resources:
- NEK9 (Serine/threonine-protein kinase Nek9) activates NEK6 [HINT, HPRD, HPRD-phos, IntAct, Kinexus, Lit-BM-17, PhosphoNetworks, PhosphoPoint, PhosphoSite, SIGNOR, SPIKE, Wang, dbPTM, iPTMnet, phosphoELM; PMID 12840024, 17353931, 20873783, 32707033, 33961781, 12101123, 26186194, 17145710, 19369195, 19690332]
- RPS6KB1 (Ribosomal protein S6 kinase beta-1) acts on NEK6 [HPRD, PhosphoPoint; PMID 11516946, 12023960]
- SGK1 (Serine/threonine-protein kinase Sgk1) acts on NEK6 [HPRD, PhosphoPoint; PMID 10191262, 12023960]
- CDK7 (Cyclin-dependent kinase 7) acts on NEK6 [HPRD, PhosphoPoint; PMID 12023960]
- CHEK1 (Serine/threonine-protein kinase Chk1) inhibits NEK6 [SIGNOR; PMID 18728393]
- CHEK2 (Serine/threonine-protein kinase Chk2) inhibits NEK6 [SIGNOR; PMID 18728393]
- Signalling regulators without a cited paper, each activates NEK6: STK24 [Wang]
- AR (Androgen receptor) regulates transcription of NEK6 [HTRIdb; PMID 20610535]
- ESR1 (Estrogen receptor) induces transcription of NEK6 [DoRothEA-A, HTRI, HTRIdb, PAZAR, DoRothEA confidence A; PMID 20034404]
- HIF1A (Hypoxia-inducible factor 1-alpha) regulates transcription of NEK6 [HTRIdb; PMID 19828020]
- hsa-miR-23a-3p targets the mRNA of NEK6 [miRTarBase; PMID 24942805]
- hsa-miR-26a-5p targets the mRNA of NEK6 [miRTarBase; PMID 37426517]
- hsa-miR-323;hsa-miR-323-3p targets the mRNA of NEK6 [miRTarBase; PMID 35096064]
- Phosphorylation at Ser206 by NEK9 [HPRD, KEA, PhosphoNetworks, PhosphoSite, SIGNOR, dbPTM, phosphoELM; PMID 12840024, 19369195, 19690332, 20873783]
- Phosphorylation at Ser240 by NEK9 [HPRD, PhosphoSite, phosphoELM]
- Binding partners, no direction known: DYNLL1 [HINT, SPIKE; PMID 17353931, 32707033, 17145710]; EML3 [HINT, SPIKE; PMID 17353931, 32707033, 17145710]; IKZF3 [HuRI, IntAct; PMID 25416956, 29892012, 31515488]; INCA1 [HuRI, IntAct; PMID 25416956, 29892012]; NEK7 [HINT, IntAct, SPIKE; PMID 17353931, 32707033, 33961781, 17145710]; PIN1 [HPRD, LMPID, SPIKE; PMID 16476580, 17145710]; TCF4 [HuRI, IntAct; PMID 25416956, 29892012]; TLE5 [HuRI, InnateDB; PMID 25416956]; TRIM23 [InnateDB, IntAct; PMID 25416956, 29892012]; XIAP [InnateDB, IntAct; PMID 25416956, 31515488]

Intercellular roles and location: intracellular, receptor